An enzyme

[Reaction]
- 3'-phosphoadenylyl sulfate + galactosylsphingosine = adenosine 3',5'-bisphosphate + psychosine sulfate

[Reactions in KEGG]
- 3'-Phosphoadenylyl sulfate + Psychosine <=> Adenosine 3',5'-bisphosphate + Psychosine sulfate (R03700)

[Substrates]
- 3'-phosphoadenylyl sulfate; galactosylsphingosine

[Products]
- adenosine 3',5'-bisphosphate; psychosine sulfate

Name of this enzyme: psychosine sulfotransferase
EC 2.8.2.13
Class: Transferases > Transferring sulfur-containing groups > Sulfotransferases
Systematic name: 3'-phosphoadenylyl-sulfate:galactosylsphingosine sulfonotransferase
Also called: PAPS:psychosine sulphotransferase; 3'-phosphoadenosine 5'-phosphosulfate-psychosine sulphotransferase; 3'-phosphoadenylyl-sulfate:galactosylsphingosine sulfotransferase

[History]
- EC 2.8.2.13 created 1976

[References]
- Nussbaum JL and Mandel P. Enzymic synthesis of psychosine sulphate. J Neurochem 19:1789-802 (1972) PMID:5042474
